TEKT4
Organism: Homo sapiens
Identifier: Q8WW24
Protein name: Tektin-4

Regulation collected from pathway and interaction resources:
E2F4 (Transcription factor E2F4) regulates transcription of TEKT4 [HTRIdb; PMID 17531812]
Binding partners, no direction known: ALAS1 [HuRI, InnateDB, IntAct; PMID 25416956, 32296183]; ATG5 [HuRI, IntAct; PMID 31515488, 32296183]; IKZF3 [HuRI, IntAct; PMID 21516116, 25416956, 32296183]; KRT15 [HPRD, SPIKE; PMID 16189514, 17145710]; MAGEA4 [HPRD, HuRI, IntAct, SPIKE; PMID 16189514, 31515488, 32296183, 17145710]; PRDM14 [HuRI, IntAct; PMID 25416956, 32296183]

Intercellular roles and location: intracellular